EC 3.1.6.2: steryl-sulfatase (BRENDA) (part 4 of 5)
Reaction: 3beta-hydroxyandrost-5-en-17-one 3-sulfate + H2O = 3beta-hydroxyandrost-5-en-17-one + sulfate

Sato, R.; Suzuki, T.; Katayose, Y.; Miura, K.; Shiiba, K.; Tateno, H.; Miki, Y.; Akahira, J.; Kamogawa, Y.; Nagasaki, S.; Yamamoto, K.; Ii, T.; Egawa, S.; Evans, D.B.; Unno, M.; Sasano, H. Steroid sulfatase and estrogen sulfotransferase in colon carcinoma: regulators of intratumoral estrogen concentrations and potent prognostic factors (2009), Cancer Res., 69, 914-922.
Organisms: Homo sapiens
Protein: colon carcinoma cells
Natural substrates and products: estrone sulfate + H2O -> estrone + sulfate
Localisation: cytoplasm
Source tissue: colonic cancer cell (immunohistochemistry: STS activity in 60% and 61% of patients with colon carcinoma, patients with no STS but estrogen sulfotransferase activity (-/+) have better clinical prognosis than all other activity pairs of these enzymes (+/-, +/+, -/-))
Application: medicine (patients with no STS but estrogen sulfotransferase activity (-/+) have better clinical prognosis than all other activity pairs of these enzymes (+/-, +/+, -/-))
Names used: steroid sulfatase; STS

Bubert, C.; Woo, L.W.; Sutcliffe, O.B.; Mahon, M.F.; Chander, S.K.; Purohit, A.; Reed, M.J.; Potter, B.V. Synthesis of aromatase inhibitors and dual aromatase steroid sulfatase inhibitors by linking an arylsulfamate motif to 4-(4H-1,2,4-triazol-4-ylamino)benzonitrile: SAR, crystal structures, in vitro and in vivo activities (2008), ChemMedChem, 3, 1708-1730.
Organisms: Homo sapiens, Rattus norvegicus
Protein: immature female Wistar rats [Rattus norvegicus]
Natural substrates and products: dehydroepiandrosterone sulfate + H2O -> dehydroepiandrosterone + sulfate (product: subsequent conversion to androst-5-ene-3beta,17beta-diol (Adiol), an androgen with estrogenic properties, and thus a mitogen for the growth and development of hormome-dependent breast cancer) [Homo sapiens, Rattus norvegicus]; estrone sulfate + H2O -> estrone + sulfate (product: estrogen estrone formed from androstenedione by cytochrome P450 enzyme aromatase, estrogen is a mitogen for growth and development of hormone-dependent breast cancer) [Homo sapiens, Rattus norvegicus]
Inhibitors (-): STX64 (strong STS inhibitor with phenol sulfamate pharmacophore, basis for STS inhibition in dual inhibitors in scaffold of aromatase inhibitor YM511) [Homo sapiens]; sulfamic acid 2-bromo-4-(2-((4-cyanophenyl)-[1,2,4]triazol-4-ylamino)ethyl)phenyl ester (ethylene linker, based on phenol sulfamate pharmacophore (STS inhibition) incorporated into YM511 (aromatase inhibitor) scaffold) [Homo sapiens]; sulfamic acid 2-bromo-4-(3-((4-cyanophenyl)-[1,2,4]triazol-4-ylamino)propyl)phenyl ester (propylene linker, based on phenol sulfamate pharmacophore (STS inhibition) incorporated into YM511 (aromatase inhibitor) scaffold) [Homo sapiens]; sulfamic acid 2-chloro-4-(2-((4-cyanophenyl)-[1,2,4]triazol-4-ylamino)ethyl)phenyl ester (ethylene linker, based on phenol sulfamate pharmacophore (STS inhibition) incorporated into YM511 (aromatase inhibitor) scaffold) [Homo sapiens]; sulfamic acid 2-chloro-4-(2-((4-cyanophenyl)-[1,2,4]triazol-4-ylamino)ethylsulfanyl)phenyl ester (thioether linker based on phenol sulfamate pharmacophore (STS inhibition) incorporated into YM511 (aromatase inhibitor) scaffold) [Homo sapiens]; sulfamic acid 2-chloro-4-(2-((4-cyanophenyl)-[1,2,4]triazol-4-ylamino)ethylsulfanyl)phenyl ester (based on phenol sulfamate pharmacophore (STS inhibition) incorporated into YM511 (aromatase inhibitor) scaffold, best dual inhibition performance in vivo in female Wistar rats: inhibition 3 h after single oral dose of 10 mg/kg body mass: 92% for aromatase, 98% for STS) [Rattus norvegicus]; sulfamic acid 2-chloro-4-(3-((4-cyanophenyl)-[1,2,4]triazol-4-ylamino)propyl)phenyl ester (propylene linker, based on phenol sulfamate pharmacophore (STS inhibition) incorporated into YM511 (aromatase inhibitor) scaffold) [Homo sapiens]; sulfamic acid 3-(((4-cyanophenyl)-[1,2,4]triazol-4-ylamino)methylsulfanyl)phenyl ester (thioether linker, based on phenol sulfamate pharmacophore (STS inhibition) incorporated into YM511 (aromatase inhibitor) scaffold) [Homo sapiens]; sulfamic acid 3-(2-((4-cyanophenyl)-[1,2,4]triazol-4-ylamino)-ethylsulfanyl)phenyl ester (thioether linker, based on phenol sulfamate pharmacophore (STS inhibition) incorporated into YM511 (aromatase inhibitor) scaffold) [Homo sapiens]; sulfamic acid 4-(((4-cyanophenyl)-(1,2,4)triazol-4-ylamino)methylsulfanyl)phenyl ester (thioether linker, , based on phenol sulfamate pharmacophore (STS inhibition) incorporated into YM511 (aromatase inhibitor) scaffold, best STS inhibitor of tested dual inhibitor compounds) [Homo sapiens]; sulfamic acid 4-((2-((4-cyanophenyl)-[1,2,4]triazol-4-ylamino)-ethyl)methylsulfamoyl)phenyl ester (N-methylated sulfonamide linker, based on phenol sulfamate pharmacophore (STS inhibition) incorporated into YM511 (aromatase inhibitor) scaffold) [Homo sapiens]; sulfamic acid 4-(10-((4-cyanophenyl)-[1,2,4]triazol-4-ylamino)decylsulfanyl)phenyl ester (thioether linker, based on phenol sulfamate pharmacophore (STS inhibition) incorporated into YM511 (aromatase inhibitor) scaffold) [Homo sapiens]; sulfamic acid 4-(2-((4-cyanophenyl)-[1,2,4]triazol-4-ylamino)-ethyl)phenyl ester (ethylene linker, based on phenol sulfamate pharmacophore (STS inhibition) incorporated into YM511 (aromatase inhibitor) scaffold) [Homo sapiens]; sulfamic acid 4-(2-((4-cyanophenyl)-[1,2,4]triazol-4-ylamino)-ethylsulfanylmethyl)phenyl ester (thioether linker, based on phenol sulfamate pharmacophore (STS inhibition) incorporated into YM511 (aromatase inhibitor) scaffold) [Homo sapiens]; sulfamic acid 4-(2-((4-cyanophenyl)-[1,2,4]triazol-4-ylamino)ethyl)-2-fluorophenyl ester (ethylene linker, based on phenol sulfamate pharmacophore (STS inhibition) incorporated into YM511 (aromatase inhibitor) scaffold) [Homo sapiens]; sulfamic acid 4-(3-((4-cyanophenyl)-[1,2,4]triazol-4-ylamino)-propyl)-2-fluorophenyl ester (propylene linker, based on phenol sulfamate pharmacophore (STS inhibition) incorporated into YM511 (aromatase inhibitor) scaffold) [Homo sapiens]; sulfamic acid 4-(3-((4-cyanophenyl)-[1,2,4]triazol-4-ylamino)propyl)phenyl ester (propylene linker, based on phenol sulfamate pharmacophore (STS inhibition) incorporated into YM511 (aromatase inhibitor) scaffold) [Homo sapiens]
Inhibitors (-): sulfamic acid 4-(3-((4-cyanophenyl)-[1,2,4]triazol-4-ylamino)propylsulfanyl)phenyl ester (thioether linker, based on phenol sulfamate pharmacophore (STS inhibition) incorporated into YM511 (aromatase inhibitor) scaffold) [Homo sapiens]; sulfamic acid 4-(3-((4-cyanophenyl)-[1,2,4]triazol-4-ylamino)propylsulfanyl)phenyl ester (based on phenol sulfamate pharmacophore (STS inhibition) incorporated into YM511 (aromatase inhibitor) scaffold, dual inhibition performance in vivo in female Wistar rats: inhibition 3 h after single oral dose of 10 mg/kg body mass: 82% for aromatase, 85% for STS) [Rattus norvegicus]; sulfamic acid 4-(5-((4-cyanophenyl)-[1,2,4]triazol-4-ylamino)pentylsulfanyl)phenyl ester (thioether linker, based on phenol sulfamate pharmacophore (STS inhibition) incorporated into YM511 (aromatase inhibitor) scaffold) [Homo sapiens]
IC50: 0.0000015 mM for STX64 (inhibition of STS activity in JEG-3 cells tested with concentrations of 0.001-10000 nmol/l, IC50 for aromatase = 0.0003 mM) [Homo sapiens]; 0.0009 mM for sulfamic acid 4-(((4-cyanophenyl)-(1,2,4)triazol-4-ylamino)methylsulfanyl)phenyl ester (inhibition of STS activity in JEG-3 cells tested with concentrations of 0.001-10000 nmol/l, IC50 for aromatase = 0.0000055 mM, best STS inhibitor of tested dual inhibitors) [Homo sapiens]; 0.001 mM for sulfamic acid 4-(5-((4-cyanophenyl)-[1,2,4]triazol-4-ylamino)pentylsulfanyl)phenyl ester (inhibition of STS activity in JEG-3 cells tested with concentrations of 0.001-10000 nmol/l, IC50 for aromatase = 0.00000073 mM) [Homo sapiens]; 0.0012 mM for sulfamic acid 2-chloro-4-(2-((4-cyanophenyl)-[1,2,4]triazol-4-ylamino)ethylsulfanyl)phenyl ester (inhibition of STS activity in JEG-3 cells tested with concentrations of 0.001-10000 nmol/l, IC50 for aromatase = 0.00000045 mM) [Homo sapiens]; 0.0015 mM for sulfamic acid 2-chloro-4-(2-((4-cyanophenyl)-[1,2,4]triazol-4-ylamino)ethyl)phenyl ester (inhibition of STS activity in JEG-3 cells tested with concentrations of 0.001-10000 nmol/l, IC50 for aromatase = 0.0000017 mM) [Homo sapiens]; 0.0015 mM for sulfamic acid 2-chloro-4-(3-((4-cyanophenyl)-[1,2,4]triazol-4-ylamino)propyl)phenyl ester (inhibition of STS activity in JEG-3 cells tested with concentrations of 0.001-10000 nmol/l, IC50 for aromatase = 0.0000021 mM) [Homo sapiens]; 0.0016 mM for sulfamic acid 4-(3-((4-cyanophenyl)-[1,2,4]triazol-4-ylamino)-propyl)-2-fluorophenyl ester (inhibition of STS activity in JEG-3 cells tested with concentrations of 0.001-10000 nmol/l, IC50 for aromatase = 0.0000025 mM) [Homo sapiens]; 0.0019 mM for sulfamic acid 4-(10-((4-cyanophenyl)-[1,2,4]triazol-4-ylamino)decylsulfanyl)phenyl ester (inhibition of STS activity in JEG-3 cells tested with concentrations of 0.001-10000 nmol/l, IC50 for aromatase = 0.0000055 mM) [Homo sapiens]; 0.0026 mM for sulfamic acid 4-(2-((4-cyanophenyl)-[1,2,4]triazol-4-ylamino)ethyl)-2-fluorophenyl ester (inhibition of STS activity in JEG-3 cells tested with concentrations of 0.001-10000 nmol/l, IC50 for aromatase = 0.000002 mM) [Homo sapiens]; 0.0035 mM for sulfamic acid 3-(((4-cyanophenyl)-[1,2,4]triazol-4-ylamino)methylsulfanyl)phenyl ester (inhibition of STS activity in JEG-3 cells tested with concentrations of 0.001-10000 nmol/l, IC50 for aromatase = 0.0000039 mM) [Homo sapiens]; 0.0055 mM for sulfamic acid 2-bromo-4-(3-((4-cyanophenyl)-[1,2,4]triazol-4-ylamino)propyl)phenyl ester (inhibition of STS activity in JEG-3 cells tested with concentrations of 0.001-10000 nmol/l, IC50 for aromatase = 0.0000015 mM) [Homo sapiens]; 0.0061 mM for sulfamic acid 2-bromo-4-(2-((4-cyanophenyl)-[1,2,4]triazol-4-ylamino)ethyl)phenyl ester (inhibition of STS activity in JEG-3 cells tested with concentrations of 0.001-10000 nmol/l, IC50 for aromatase = 0.000001 mM) [Homo sapiens]; 0.01 mM for sulfamic acid 4-(3-((4-cyanophenyl)-[1,2,4]triazol-4-ylamino)propylsulfanyl)phenyl ester (inhibition of STS activity in JEG-3 cells tested with concentrations of 0.001-10000 nmol/l, IC50 larger than 0.01 mM, IC50 for aromatase = 0.00000051 mM) [Homo sapiens]; 0.01 mM for sulfamic acid 4-(2-((4-cyanophenyl)-[1,2,4]triazol-4-ylamino)-ethylsulfanylmethyl)phenyl ester (larger than 0.01 mM, inhibition of STS activity in JEG-3 cells tested with concentrations of 0.001-10000 nmol/l, IC50 for aromatase = 0.00000037 mM) [Homo sapiens]; 0.01 mM for sulfamic acid 4-(3-((4-cyanophenyl)-[1,2,4]triazol-4-ylamino)propyl)phenyl ester (larger than 0.01 mM, inhibition of STS activity in JEG-3 cells tested with concentrations of 0.001-10000 nmol/l, IC50 for aromatase = 0.00000089 mM) [Homo sapiens]; 0.01 mM for sulfamic acid 3-(2-((4-cyanophenyl)-[1,2,4]triazol-4-ylamino)-ethylsulfanyl)phenyl ester (larger than 0.01 mM, inhibition of STS activity in JEG-3 cells tested with concentrations of 0.001-10000 nmol/l, IC50 for aromatase = 0.0000017 mM) [Homo sapiens]
IC50: 0.01 mM for sulfamic acid 4-(2-((4-cyanophenyl)-[1,2,4]triazol-4-ylamino)-ethyl)phenyl ester (larger than 0.01 mM, inhibition of STS activity in JEG-3 cells tested with concentrations of 0.001-10000 nmol/l, IC50 for aromatase = 0.0000021 mM) [Homo sapiens]; 0.01 mM for sulfamic acid 4-((2-((4-cyanophenyl)-[1,2,4]triazol-4-ylamino)-ethyl)methylsulfamoyl)phenyl ester (larger than 0.01 mM, inhibition of STS activity in JEG-3 cells tested with concentrations of 0.001-10000 nmol/l, IC50 for aromatase = 0.00001 mM) [Homo sapiens]
Source tissue: blood plasma (plasma estradiol levels are stimulated 3 days ahead of inhibitor application with pregnant mare's serum gonadotropin (PMSG)) [Rattus norvegicus]; JEG-3 cell (human choriocarcinoma cells) [Homo sapiens]; liver (liver STS activitiy) [Rattus norvegicus]
Names used: steroid sulfatase [Homo sapiens, Rattus norvegicus]; STS [Homo sapiens, Rattus norvegicus]

Foster, P.A.; Woo, L.W.; Potter, B.V.; Reed, M.J.; Purohit, A. The use of steroid sulfatase inhibitors as a novel therapeutic strategy against hormone-dependent endometrial cancer (2008), Endocrinology, 149, 4035-4042.
Organisms: Homo sapiens, Mus musculus
Protein: intact, athymic, female MF-1 nude mice (in vivo tumor growth model), ovariectomized, athymic, female MF-1 nude mice (hormone-dependent in vivo tumor growth model) [Mus musculus]
Natural substrates and products: estrone sulfate + H2O -> estrone + sulfate (product: subsequent conversion to estradiol) [Mus musculus, Homo sapiens]
Inhibitors (-): STX64 (synonyms BN83495 or 667Coumate, 1 mg/kg/day given orally, treatment starting at Ishikawa cell tumor size of about 100 cubic mm (intact mice): no significant tumor growth reduction after 35 days of inhibitor treatment. Estradiol sulfate stimulated tumor growth of Ishikawa cells in ovariectomized mice, results after day 28 of inhibitor treatment: 1 mg/kg/day given orally reduces tumor growth by 48%, complete Ishikawa cell tumor STS inhibition, 1 mg/kg given orally once weekly: no tumor growth inhibition, no tumor STS inhibition, 10 mg/kg/day given orally: tumor growth inhibition by 59%, complete tumor STS inhibition) [Homo sapiens]; STX64 (synonyms BN83495 or 667Coumate, estradiol sulfate stimulates tumor growth of Ishikawa cells in ovariectomized mice, results after day 28 of inhibitor treatment: 1 mg/kg/day given orally completely inhibits mouse liver STS acitivity, and reduces plasma estradiol by 63%, 1 mg/kg given orally and once weekly inhibits liver STS activity by about 40%, no plasma estradiol reduction, 10 mg/kg given orally and once weekly: complete inhibition of liver STS, and reduction of plasma estradiol by 93%) [Mus musculus]
Source tissue: Ishikawa cell (human endometrial adenocarcinoma cells transplanted into athymic MF-1 intact and ovariectomized naked mouse model) [Homo sapiens]; liver (MF-1 mice with transplanted Ishikawa cells grown into tumors) [Mus musculus]; plasma (MF-1 mice with transplanted Ishikawa cells grown into tumors) [Mus musculus]
Names used: steroid sulfatase [Mus musculus, Homo sapiens]; STS [Mus musculus, Homo sapiens]

Wood, P.M.; Woo, L.W.; Labrosse, J.R.; Trusselle, M.N.; Abbate, S.; Longhi, G.; Castiglioni, E.; Lebon, F.; Purohit, A.; Reed, M.J.; Potter, B.V. Chiral aromatase and dual aromatase-steroid sulfatase inhibitors from the letrozole template: synthesis, absolute configuration, and in vitro activity (2008), J. Med. Chem., 51, 4226-4238.
Organisms: Homo sapiens
Protein: STS (P08842)
Natural substrates and products: dehydroepiandrosterone sulfate + H2O -> dehydroepiandrosterone + sulfate (product: subsequent conversion to androst-5-ene-3beta,17beta-diol, an androgen with estrogenic properties, stimulating breast cancer growth); estrone sulfate + H2O -> estrone + sulfate (product: in breast cancer tissue 10 times more estrone originates from estrone sulfate than from androstenedione)
Inhibitors (-): (R)-1-[(4-cyanophenyl)(3-bromo-4-sulfamoyloxyphenyl)methyl]-1H-[1,2,4]triazole (pure R(+)-enantiomer of 1-[(4-Cyanophenyl)(3-bromo-4-sulfamoyloxyphenyl)methyl]-1H-[1,2,4]triazole); (S)-1-[(4-cyanophenyl)(3-bromo-4-sulfamoyloxyphenyl)methyl]-1H-[1,2,4]triazole (pure S(-)-enantiomer of 1-[(4-Cyanophenyl)(3-bromo-4-sulfamoyloxyphenyl)methyl]-1H-[1,2,4]triazole); 1-[(4-cyanophenyl)(3-bromo-4-sulfamoyloxyphenyl)methyl]-1H-[1,2,4]triazole (bromo derivative of 1-[(4-cyanophenyl)(3-chloro-4-sulfamoyloxyphenyl)methyl]-1H-[1,2,4]triazole does improve aromatase inhibitory activity); 1-[(4-cyanophenyl)(3-chloro-4-sulfamoyloxyphenyl)methyl]-1H-[1,2,4]triazole (meta-chloro derivative of 1-[(4-cyanophenyl)(4-sulfamoyloxyphenyl)methyl]-1H-[1,2,4]triazole does increase aromatase inhibition activity); 1-[(4-cyanophenyl)(4-sulfamoyloxyphenyl)methyl]-1H-[1,2,4]triazole (increase of aromatase inhibitory activity due to presence of a para-cyanophenyl moiety); 1-[bis-(3-bromo-4-sulfamoyloxyphenyl)methyl]-1H-[1,2,4]triazole (best dual inhibition); 1-[bis-(3-sulfamoyloxy-4-methoxyphenyl)methyl]-1H-[1,2,4]triazole (methoxy groups reduce inhibition of aromatase compared to 1-[bis-(3-sulfamoyloxyphenyl)methyl]-1H-[1,2,4]triazole); 1-[bis-(3-sulfamoyloxyphenyl)methyl]-1H-[1,2,4]triazole (sulfamate in meta-position increases aromatase inhibition strength compared to para-position); 1-[bis-(4-sulfamoyloxy-3-methoxyphenyl)methyl]-1H-[1,2,4]triazole (exchange in positions of methoxy and sulfamate group compared to 1-[bis-(3-sulfamoyloxy-4-methoxyphenyl)methyl]-1H-[1,2,4]triazole fails to improve aromatase inhibitory activity); STX64 (synonym BN83495, irreversible inhibition, STS inhibitor property within dual aromatase-sulfatase inhibitor, letrozole reversible cytochrome P450 enzyme aromatase inhibitor serves as aromatase inhibiting component)
IC50: for 1-[bis-(3-sulfamoyloxy-4-methoxyphenyl)methyl]-1H-[1,2,4]triazole (at 10 microM 10.9% inhibition of STS activity in JEG-3 cells, 40% inhibition of aromatase); for 1-[bis-(4-sulfamoyloxy-3-methoxyphenyl)methyl]-1H-[1,2,4]triazole (at 10 microM 11.9% inhibition of STS activity in JEG-3 cells, 33% inhibition of aromatase); for 1-[(4-cyanophenyl)(4-sulfamoyloxyphenyl)methyl]-1H-[1,2,4]triazole (at 10 microM 21.5% inhibition of STS activity in JEG-3 cells, IC50 for aromatase = 0.000013 mM); for 1-[bis-(3-sulfamoyloxyphenyl)methyl]-1H-[1,2,4]triazole (at 10 microM 31.4% inhibition of STS activity in JEG-3 cells, IC50 for aromatase = 0.000099 mM); 0.0000015 mM for STX64 (enzyme activity in JEG-3 cells, IC50 for aromatase = 0.0003 mM); 0.000476 mM for 1-[bis-(3-bromo-4-sulfamoyloxyphenyl)methyl]-1H-[1,2,4]triazole (enzyme activity in JEG-3 cells, IC50 for aromatase = 0.000043 mM); 0.000553 mM for (S)-1-[(4-cyanophenyl)(3-bromo-4-sulfamoyloxyphenyl)methyl]-1H-[1,2,4]triazole (enzyme activity in JEG-3 cells, IC50 for aromatase = 0.0000143 mM); 0.00092 mM for 1-[(4-cyanophenyl)(3-chloro-4-sulfamoyloxyphenyl)methyl]-1H-[1,2,4]triazole (enzyme activity in JEG-3 cells, IC50 for aromatase = 0.000012 mM); 0.0026 mM for 1-[(4-cyanophenyl)(3-bromo-4-sulfamoyloxyphenyl)methyl]-1H-[1,2,4]triazole (enzyme activity in JEG-3 cells, IC50 for aromatase = 0.000003 mM); 0.004633 mM for (R)-1-[(4-cyanophenyl)(3-bromo-4-sulfamoyloxyphenyl)methyl]-1H-[1,2,4]triazole (enzyme activity in JEG-3 cells, IC50 for aromatase = 0.0000032 mM)
Source tissue: JEG-3 cell (choriocarcinoma cell line in monolayer)
Names used: steroid sulfatase; STS

Woo, L.W.; Fischer, D.S.; Sharland, C.M.; Trusselle, M.; Foster, P.A.; Chander, S.K.; Di Fiore, A.; Supuran, C.T.; De Simone, G.; Purohit, A.; Reed, M.J.; Potter, B.V. Anticancer steroid sulfatase inhibitors: synthesis of a potent fluorinated second-generation agent, in vitro and in vivo activities, molecular modeling, and protein crystallography (2008), Mol. Cancer Ther., 7, 2435-2444.
Organisms: Homo sapiens, Rattus norvegicus
Protein: STS (P08842) [Homo sapiens]; female adult Wistar rats [Rattus norvegicus]
Natural substrates and products: dehydroepiandrosterone sulfate + H2O -> dehydroepiandrosterone + sulfate (product: conversion to androstenediol by 17beta-hydroxysteroid dehydrogenase type 1, androstenediol supports mammary tumor growth in rodents, or conversion to androstenedione, main substrate for aromatase in postmenopausal women) [Rattus norvegicus, Homo sapiens]; estrone sulfate + H2O -> estrone + sulfate (product: conversion to estradiol by 17beta-hydroxysteroid dehydrogenase type 1) [Rattus norvegicus, Homo sapiens]
Inhibitors (-): 3-sulfamoyloxy-N-3,3,3-trifluoropropyl-16,17-seco-estra-1,3,4(10)-triene-16,17-imide (highly potent, long-acting, nonestrogenic steroid sulfatase inhibitor with inhibitory properties to human carbonic anhydrase II, thus enabling transport by erythorcytes, no estrogenic effects observed in uterine weight gain study with ovariectomized Wistar rats, 24 h after last dose of 4 days of oral administration of 10 mg/kg/d, in vivo: single dose of 0.1 mg/kg 48% inhibition of liver steroid sulfatase activity, 0.5 and 1 mg/kg total inhibition, activity measured 24 h after dose administration, recovery of steroid sulfatase acitivity after single oral dose of 10 mg/kg: complete inhibition till day 5, day 17: 50% recovery, day 28: complete recovery) [Homo sapiens, Rattus norvegicus]; STX213 (highly potent, long-acting, nonestrogenic steroid sulfatase inhibitor with inhibitory properties to human carbonic anhydrase II, thus enabling transport by erythorcytes, no estrogenic effects observed in uterine weight gain study with ovariectomized Wistar rats, 24 h after last dose of 4 days of oral administration of 10 mg/kg/d, in vivo: single dose of 0.1 mg/kg 25% inhibition of liver steroid sulfatase activity, 0.5 and 1 mg/kg total inhibition, activity measured 24 h after dose administration, recovery of steroid sulfatase acitivity after single oral dose of 10 mg/kg: complete inhibition till day 4, day 12: 50% recovery, day 15: almost complete recovery) [Homo sapiens, Rattus norvegicus]
IC50: 0.000000035 mM for 3-sulfamoyloxy-N-3,3,3-trifluoropropyl-16,17-seco-estra-1,3,4(10)-triene-16,17-imide (in vitro JEG-3 cells: 0.001-10000 nmol/l inhibitor and incubation with estrone-3-sulfate, IC50 for human carbonic anhydrase II = 0.000003 mM) [Rattus norvegicus, Homo sapiens]; 0.00000018 mM for STX213 (in vitro JEG-3 cells: 0.001-10000 nmol/l inhibitor and incubation with estrone-3-sulfate, IC50 for human carbonic anhydrase II = 0.000005 mM) [Rattus norvegicus, Homo sapiens]
Source tissue: JEG-3 cell (choriocarcinoma cell line) [Homo sapiens]; liver [Rattus norvegicus]
Names used: steroid sulfatase [Rattus norvegicus, Homo sapiens]

Stengel, C.; Newman, S.P.; Day, J.M.; Tutill, H.J.; Reed, M.J.; Purohit, A. Effects of mutations and glycosylations on STS activity: a site-directed mutagenesis study (2008), Mol. Cell. Endocrinol., 283, 76-82.
Organisms: Homo sapiens
Protein: STS (P08842)
Natural substrates and products: estrone sulfate -> estrone + sulfate
Localisation: endoplasmic reticulum
Source tissue: HEK-293-EBNA cell (human embryonic kidney carcinoma cell line selected for overexpression of transfected His6-tagged STS cDNA to aid purification of the His6-tagged STS protein and subsequent antibody production in mice and rabbits); JEG-3 cell (choriocarcinoma cell line used for expression test for transfection experiments); MCF-7 cell (ER positive human breast cancer cells, used for transfection and activity experiments, shows STS activity by itself in contrast to monkey COS-1 cells used for the same experiments)
Post-translational modification: glycoprotein (4 potential glycosylation sites)
Variants: DELTA1-21 (lacks 21 N-terminal amino acids, that encode the signal peptide, reduced STS activity); DELTA185-583 (lacks 399 C-terminal amino acids, reduced STS activity); H136F (point mutation in histidine 136, reduced STS activitiy); H136W (point mutation in histidine 136, reduced STS activity); H136Y (point mutation in histidine 136, reduced STS activity); site directed mutagenisis is introduced using pALTERMax kit; N259Q (point mutation in asparagine 259 glycosylation site, reduced STS activity); N333Q (point mutation in other potential glycosylation site asparagine 333, no reduced STS activity); N459Q (point mutation in other potential glycosylation site asparagine 459, no reduced STS activity); N47Q (point mutation in asparagine 47 glycosylation site, reduced STS activity); N47Q/N259Q (double mutation in asparagine 47 and 259 glycosylation sites, reduced STS activity); N54Q (point mutation in in asparagine 54 non-glycosylation site , no reduced STS activity); P212G (point mutation in proline 212, no reduced STS activity)
Molecular weight: 61000 Da (SDS-PAGE, immunoblot analysis with specific antibody)
Cloning: His6-tagged wild-type STS cDNA subcloned into pCEP4, transfected into 293-EBNA cells, cell line with stable overexpression of STS-His6 selected for production of tagged wildtype STS, subsequent specific antibody production, mutated STS is transfected into human MCF-7 cells and monkey COS-1 cells to test for STS activity by immunoblotting
Purification: affinity chromatography with NiCl2-primed HisTrap Chelating columns and concentrated 6-fold using ICON concentrators
Names used: steroid sulfatase; STS

Mutembei, H.M.; Kowalewski, M.P.; Ugele, B.; Schuler, G.; Hoffmann, B. Expression and activity of steroid sulphatase in the boar testis (2009), Reprod. Domest. Anim., 44, 17-23.
Organisms: Sus scrofa
Protein: Sts (Q45FD5) (Sus scrofa steroid sulfatase (StS) mRNA, partial cds from boar testis; 5 age groups 50, 100, 150, 250 days old boars, remarkably high testicular estrogen output)
Natural substrates and products: estrone sulfate + H2O -> estrone + sulfate (STS within the Leydig cells of Sus scrofa is involved in modulation of testicular estrogen bioavailability)
Substrates and products: estrone sulfate + H2O -> estrone + sulfate
KM: 0.00215 mM for Estrone sulfate (37°C, 10 min reaction time, Ringer-HEPES buffer, Vmax=24.05 fmol/s/microgram protein)
Localisation: cytoplasm
Source tissue: Leydig cell (all cells with positive StS expression,exception: 65.1% StS expression in 50-day-old animal's Leydig cells); testis
Cloning: partial sequence of porcine StS, subcloned into pGEM T vector, amplified in Escherichia coli
Names used: steroid sulfatase; STS

Mortaud, S.; Nicolas, L.; Pinoteau, W.; Tordjman, S.; Carlier, M.; Roubertoux, P.L. Brain pathways mediating the pro-aggressive effect of the steroid sulfatase (Sts) gene (2010), Behav. Genet., 40, 211-219.
Organisms: Mus musculus
Natural substrates and products: steroid sulfate + H2O -> steroid + sulfate (steroid sulfatase converts all steroid sulfates into their free steroid forms)
Substrates and products: dehydroepiandrosterone sulfate + H2O -> dehydroepiandrosterone + sulfate
Source tissue: brain; liver
Names used: steroid sulfatase; STS

Fu, J.; Weise, A.M.; Falany, J.L.; Falany, C.N.; Thibodeau, B.J.; Miller, F.R.; Kocarek, T.A.; Runge-Morris, M. Expression of estrogenicity genes in a lineage cell culture model of human breast cancer progression (2010), Breast Cancer Res. Treat., 120, 35-45.
Organisms: Homo sapiens
Substrates and products: 17beta-estradiol sulfate + H2O -> 17beta-estradiol + sulfate; dehydroepiandrosterone sulfate + H2O -> dehydroepiandrosterone + sulfate; estrone sulfate + H2O -> estrone + sulfate
Expression: down-regulated (trichostatin A treatment suppresses STS mRNA expression)
Source tissue: MCF-10A cell; MCF-7 cell
Names used: steroid sulfatase; STS

Zhang, Y.; Qian, R.Q.; Li, P.P. Shikonin, an ingredient of Lithospermum erythrorhizon, down-regulates the expression of steroid sulfatase genes in breast cancer cells (2009), Cancer Lett., 284, 47-54.
Organisms: Homo sapiens
Natural substrates and products: steroid sulfate + H2O -> steroid + sulfate
Expression: down-regulated (shikonin, an ingredient of Lithospermum erythrorhizon, down-regulates the expression and activity of steroid sulfatase in breast cancer cells)
Source tissue: MCF-7 cell; SK-BR-3 cell
Names used: steroid sulfatase; STS

Ahmed, V.; Liu, Y.; Taylor, S. Multiple pathways for the irreversible inhibition of steroid sulfatase with quinone methide-generating suicide inhibitors (2009), ChemBioChem, 10, 1457-1461.
Organisms: Homo sapiens
Natural substrates and products: estrone sulfate + H2O -> estrone + sulfate
Substrates and products: 4-methylumbelliferyl sulfate + H2O -> 4-methylumbelliferol + sulfate
Inhibitors (-): 19,19-difluoro-17-oxo-4,9-cyclo-9,10-secoandrosta-1,3,5(10)-trien-1-yl hydrogen sulfate; 19-fluoro-17-oxo-4,9-cyclo-9,10-secoandrosta-1,3,5(10)-trien-1-yl hydrogen sulfate; 2-(difluoromethyl)-17-oxoestra-1(10),2,4-trien-3-yl hydrogen sulfate; 2-(fluoromethyl)-17-oxoestra-1(10),2,4-trien-3-yl hydrogen sulfate
Names used: steroid sulfatase; STS

Gonzalez-Huerta, L.; Mendiola-Jimenez, J.; Del Moral-Stevenel, M.; Rivera-Vega, M.; Cuevas-Covarrubias, S. Atypical X-linked ichthyosis in a patient with a large deletion involving the steroid sulfatase (STS) gene (2009), Int. J. Dermatol., 48, 142-144.
Organisms: Homo sapiens
Function: malfunction (deletion of the STS gene is associated with atypical X-linked ichthyosis)
Names used: steroid sulfatase; STS

Zhang, Y.; Li, P.P. Shu-Gan-Liang-Xue Decoction, a Chinese herbal formula, down-regulates the expression of steroid sulfatase genes in human breast carcinoma MCF-7 cells (2010), J. Ethnopharmacol., 127, 620-624.
Organisms: Homo sapiens
Expression: down-regulated (Shu-Gan-Liang-Xue decoction down-regulates the expression of steroid sulfatase genes in human breast carcinoma MCF-7 cells in a dose-dependent manner)
Source tissue: MCF-7 cell
Names used: steroid sulfatase; STS

Woo, L.W.; Jackson, T.; Putey, A.; Cozier, G.; Leonard, P.; Acharya, K.R.; Chander, S.K.; Purohit, A.; Reed, M.J.; Potter, B.V. Highly potent first examples of dual aromatase-steroid sulfatase inhibitors based on a biphenyl template (2010), J. Med. Chem., 53, 2155-2170.
Organisms: Homo sapiens
Substrates and products: estrone sulfate + H2O -> estrone + sulfate
Inhibitors (-): (12aS)-N,N-dihydroxy-12a-methyl-1,3-dioxo-2-propyl-1,2,3,4,4a,4b,5,6,10b,11,12,12a-dodecahydronaphtho[2,1-f]isoquinoline-8-sulfinamide; 2',4'-dicyano-N,N-dihydroxybiphenyl-4-sulfinamide; 2-bromo-4-[(R)-(4-cyanophenyl)(1H-1,2,4-triazol-1-yl)methyl]-N,N-dihydroxybenzenesulfinamide; 2-[3-[[(4-[[(aminooxy)sulfinyl]oxy]phenyl)sulfanyl]methyl]-5-(1H-1,2,4-triazol-1-ylmethyl)phenyl]-2-methylpropanenitrile; 3'-((1H-1,2,4-triazol-1-yl)methyl)-3-chloro-4'-cyanobiphenyl-4-yl sulfamate; 3'-((1H-1,2,4-triazol-1-yl)methyl)-3-chloro-5'-(2-cyanopropan-2-yl)biphenyl-4-yl sulfamate (68.2% inhibition at 0.01 mM); 3'-((1H-1,2,4-triazol-1-yl)methyl)-3-chloro-5'-cyanobiphenyl-4-yl sulfamate; 3'-((1H-1,2,4-triazol-1-yl)methyl)-3-chlorobiphenyl-4-yl sulfamate; 3'-((1H-1,2,4-triazol-1-yl)methyl)-4'-cyanobiphenyl-4-yl sulfamate; 3'-((1H-1,2,4-triazol-1-yl)methyl)biphenyl-4-yl sulfamate; 3'-chloro-5-(1H-1,2,4-triazol-1-ylmethyl)biphenyl-2-carbonitrile; 4'-((1H-1,2,4-triazol-1-yl)methyl)-2'-cyanobiphenyl-4-yl sulfamate; 4'-((1H-1,2,4-triazol-1-yl)methyl)-3-chloro-2'-cyanobiphenyl-4-yl sulfamate; 5'-((1H-1,2,4-triazol-1-yl)methyl)-2'-cyanobiphenyl-4-yl sulfamate; 5'-((1H-1,2,4-triazol-1-yl)methyl)-3-chloro-2'-cyanobiphenyl-4-yl sulfamate; 5-((1H-1,2,4-triazol-1-yl)methyl)-3'-chloro-4'-hydroxybiphenyl-2-carbonitrile; 5-((1H-1,2,4-triazol-1-yl)methyl)-4'-hydroxybiphenyl-2-carbonitrile; anastrozole; not inhibited by letrozole, 5'-((1H-1,2,4-triazol-1-yl)methyl)-2'-cyanobiphenyl-4-yl dimethylsulfamate, 5'-((1H-1,2,4-triazol-1-yl)methyl)-3-chloro-2'-cyanobiphenyl-4-yl dimethylsulfamate, 5'-((1H-1,2,4-triazol-1-yl)methyl)-4-chloro-2'-cyanobiphenyl-3-yl sulfamate, 3'-((1H-1,2,4-triazol-1-yl)methyl)-4'-cyanobiphenyl-3-yl sulfamate, 3'-((1H-1,2,4-triazol-1-yl)methyl)-5'-cyanobiphenyl-4-yl sulfamate, 2'-((1H-1,2,4-triazol-1-yl)methyl)-3-chloro-5'-cyanobiphenyl-4-yl sulfamate, and 3'-((1H-1,2,4-triazol-1-yl)methyl)-5'-(2-cyanopropan-2-yl)biphenyl-4-yl sulfamate; N,N-dihydroxy-6-oxo-6,7,8,9,10,11-hexahydrocyclohepta[c]chromene-3-sulfinamide; N,N-dimethoxy-6-oxo-6,7,8,9,10,11-hexahydrocyclohepta[c]chromene-3-sulfinamide
IC50: 0.0000015 mM for N,N-dihydroxy-6-oxo-6,7,8,9,10,11-hexahydrocyclohepta[c]chromene-3-sulfinamide; 0.0000055 mM for 5'-((1H-1,2,4-triazol-1-yl)methyl)-3-chloro-2'-cyanobiphenyl-4-yl sulfamate; 0.0000163 mM for 2',4'-dicyano-N,N-dihydroxybiphenyl-4-sulfinamide; 0.0000286 mM for 4'-((1H-1,2,4-triazol-1-yl)methyl)-2'-cyanobiphenyl-4-yl sulfamate; 0.0000326 mM for 3'-((1H-1,2,4-triazol-1-yl)methyl)-3-chloro-4'-cyanobiphenyl-4-yl sulfamate; 0.000035 mM for 5'-((1H-1,2,4-triazol-1-yl)methyl)-2'-cyanobiphenyl-4-yl sulfamate; 0.00005 mM for 4'-((1H-1,2,4-triazol-1-yl)methyl)-3-chloro-2'-cyanobiphenyl-4-yl sulfamate; 0.00014 mM for 3'-((1H-1,2,4-triazol-1-yl)methyl)-4'-cyanobiphenyl-4-yl sulfamate; 0.00016 mM for 3'-((1H-1,2,4-triazol-1-yl)methyl)-3-chlorobiphenyl-4-yl sulfamate; 0.0055 mM for 3'-((1H-1,2,4-triazol-1-yl)methyl)biphenyl-4-yl sulfamate; 0.006333 mM for 3'-((1H-1,2,4-triazol-1-yl)methyl)-3-chloro-5'-cyanobiphenyl-4-yl sulfamate
Source tissue: JEG-3 cell; liver
Names used: steroid sulfatase; STS